MNXR162539: 3 hydroxyacyl Coa dehydratase 3R 3 hydroxypentanoyl CoA

Reaction: 3 Hydroxpypentoyl CoA (MNXM1092466) = Pent-2-enoyl-CoA (MNXM732308) + H2O (WATER)
Not balanced or not checked.

The same reaction in each source database:
- BiGG RECOAH8 (3 hydroxyacyl Coa dehydratase 3R 3 hydroxypentanoyl CoA): H2O H2O + Pent-2-enoyl-CoA = 3 Hydroxpypentoyl CoA
